4,8,12,16,20-pentamethylheptacosan-1-ol (cpd33766) in ModelSEED biochemistry

formula C32H66O, charge 0, mass 466.873; SMILES CCCCCCC[C@H](C)CCC[C@H](C)CCC[C@H](C)CCC[C@H](C)CCC[C@H](C)CCCO; InChIKey DCMRHNLNXHZWIX-XDIGFQIYSA-N

Synonyms: (4S,8S,12S,16S,20S)-4,8,12,16,20-pentamethylheptacosan-1-ol; C32-mycoketide

MetaCyc CPD-18605

Formed in:
- H2O + 4,8,12,16,20-pentamethylheptacosanoyl-CoA <=> CoA + 4,8,12,16,20-pentamethylheptacosan-1-ol (rxn42715, EC 3.1.2.M2)
Consumed in:
- ATP + 4,8,12,16,20-pentamethylheptacosan-1-ol <=> ADP + H+ + C32-phosphomycoketide (rxn47254)